MNXR95392: Stearoyl-[acyl-carrier-protein] delta9-desaturase ((9Z)-n-C18:1)

Reaction: Cis-octadec-9-enoyl-[acyl-carrier protein] ((9Z)-n-C18:1) (MNXM146128) + a reduced ferredoxin [iron-sulfur] cluster (MNXM169) + 4 NADP(+) (MNXM5) + 2 H2O (WATER) = an oxidized ferredoxin [iron-sulfur] cluster (MNXM178) + Octadecanoyl-ACP (n-C18:0ACP) (MNXM3075) + O2 (MNXM735438) + 4 NADPH (MNXM738702)
Not balanced or not checked.
Compounds:
- Cis-octadec-9-enoyl-[acyl-carrier protein] ((9Z)-n-C18:1) (MNXM146128; biggM:octe9ACP)
- a reduced ferredoxin [iron-sulfur] cluster (MNXM169; metacycM:Reduced-ferredoxins), Fe2S2*8, charge 1, SMILES [*][*][Fe+2]1([*][*])[S-2][Fe+3]([*][*])([*][*])[S-2]1
- NADP(+) (MNXM5; chebi:58349), C21H25N7O17P3, charge -3, SMILES NC(=O)C1=CC=C[N+]([C@@H]2O[C@H](COP(=O)([O-])OP(=O)([O-])OC[C@H]3O[C@@H](N4C=NC5=C4N=CN=C5N)[C@H](OP(=O)([O-])[O-])[C@@H]3O)[C@@H](O)[C@H]2O)=C1
- H2O (WATER; mnx:WATER), H2O, charge 0, SMILES [H]O[H]
- an oxidized ferredoxin [iron-sulfur] cluster (MNXM178; metacycM:Oxidized-ferredoxins), Fe2S2*8, charge 2, SMILES [*][*][Fe+3]1([*][*])[S-2][Fe+3]([*][*])([*][*])[S-2]1
- Octadecanoyl-ACP (n-C18:0ACP) (MNXM3075; biggM:ocdcaACP), C29H55N2O8PS*, charge -1, SMILES [*]OP(=O)([O-])OCC(C)(C)C(O)C(=O)NCCC(=O)NCCSC(=O)CCCCCCCCCCCCCCCCC
- O2 (MNXM735438; chebi:15379), O2, charge 0, SMILES O=O
- NADPH (MNXM738702; chebi:57783), C21H26N7O17P3, charge -4, SMILES NC(=O)C1=CN([C@@H]2O[C@H](COP(=O)([O-])OP(=O)([O-])OC[C@H]3O[C@@H](N4C=NC5=C4N=CN=C5N)[C@H](OP(=O)([O-])[O-])[C@@H]3O)[C@@H](O)[C@H]2O)C=CC1

The same reaction in each source database:
- BiGG ACP1819ZD9DS (Stearoyl-[acyl-carrier-protein] delta9-desaturase ((9Z)-n-C18:1)): Reduced ferredoxin + 2 H2O H2O + 4 Nicotinamide adenine dinucleotide phosphate + Cis-octadec-9-enoyl-[acyl-carrier protein] ((9Z)-n-C18:1) = Oxidized ferredoxin + 4 Nicotinamide adenine dinucleotide phosphate - reduced + O2 O2 + Octadecanoyl-ACP (n-C18:0ACP)
